ARHGEF4 (Homo sapiens): relations recorded in Comparative Toxicogenomics Database
Pathway Commons computed the links between genes from records about chemicals. Many just mean that two genes share a chemical or a treatment in the cited papers.

ARHGEF4 has its expression controlled by NOG [PMID 27188386]; TGFB1 [PMID 30165855].
ARHGEF4 is affected by 17beta-estradiol [PMID 30165855]; 8-Br-cAMP [PMID 22079614]; Aflatoxin B2 alpha [PMID 30157460]; CGP 52608 [PMID 28238834]; Manganese [PMID 17175027]; acrylamide [PMID 32763439]; aflatoxin B1 [PMID 27153756, 32234424]; aldehyde [PMID 25014914]; all-trans-retinoic acid [PMID 21934132]; amosite asbestos [PMID 29626692]; aristolochic acid A [PMID 33212167]; belinostat [PMID 27188386]; benzo[a]pyrene [PMID 27901495, 30157460]; benzo[e]pyrene [PMID 30157460]; bis(2-ethylhexyl) phthalate [PMID 31163220]; bisphenol A [PMID 25047013, 31601247]; butanal [PMID 26079696]; crocidolite asbestos [PMID 29626692]; dioxygen [PMID 17175027]; dorsomorphin [PMID 27188386]; fulvestrant [PMID 31601247]; lead(0) [PMID 28903495, 31636367]; manganese(II) chloride [PMID 17175027]; methapyrilene [PMID 30157460]; methylmercury chloride [PMID 28001369].
ARHGEF4 is affected by paracetamol [PMID 26690555, 29067470]; pentanal [PMID 26079696]; phenylmercury acetate [PMID 26272509, 27188386]; poly(ethylene glycol) [PMID 24888373]; propanal [PMID 26079696]; silicon dioxide [PMID 25895662]; sodium arsenite [PMID 29301061, 34032870]; sunitinib [PMID 31533062]; temozolomide [PMID 31758290]; testosterone [PMID 33359661]; thimerosal [PMID 27188386]; trichostatin A [PMID 24935251, 26272509, 27188386]; valproic acid [PMID 17963808, 23179753, 24383497, 25979313, 26272509, 27188386 and 1 more]; vorinostat [PMID 26272509, 27188386]; zoledronic acid [PMID 24714768].
ARHGEF4 is in a complex with RORA.